EC 4.6.1.1: adenylate cyclase (BRENDA) (part 1 of 25)
Reaction: ATP = 3',5'-cyclic AMP + diphosphate
Class: Lyases > Phosphorus-oxygen lyases > Phosphorus-oxygen lyases (only sub-subclass identified to date)
Synonyms: More, cyclase, adenylate, adenylylcyclase, adenyl cyclase, 3',5'-cyclic AMP synthetase, adenylyl cyclase, AC2, AC3, ACTP10, Adenylate cyclase, olfactive type, Adenylyl cyclase type 10, ATP pyrophosphate-lyase, Ca(2+)-inhibitable adenylyl cyclase, Ca(2+)/calmodulin activated adenylyl cyclase, Edema factor, Rutabaga protein, xlAC, ACT, AC6, AC7, AC8, AC9, soluble AC, AC, ion-channel adenylyl cyclase, adenylate cyclase, GRESAG4.1, Ry1625c, cyaB1, CyaA toxin, soluble adenylyl cyclase, sAC, CyaG, Rv1625c, TczAC, cyaC, PfACalpha, adenylate cyclase toxin, CyaA, AC1, AC4, AC5, Rv1264, Ma1120, Cya1, ExoY, PleD, PAC, class III AC, class III adenylyl cyclase, Rv3645, MM0157, MM0935, MM2454, MM3257, MM4173, MM3042, MM0286, MM3505, MM5257, MM3043, MM0123, MM2962, MM3522, MM5254, MM1414, MM4340, MM0666, MM2428, MM3755, MM3757, MM2550, MM3795, MM4078, MM4079, MM4080, MM4120, MM4370, MM4438, MM5137, MM3640, MM0730, MSMEG3786, MSMEG4282, MSMEG5003, MSMEG0536, MSMEG3253, MSMEG4472, MSMEG0218, MSMEG3579, MSMEG4909, MSMEG6117, ML1399, MAP2672, MAP1357, ACV, type VI adenylyl cyclase, ACVI, MAP2507c, MAP3844, MAP1318c, MAP1279c, MAP2250c, MAP0426c, MAP2440, MAP2695c, MAP4266, MAP2079, class IV adenylyl cyclase, Amac3, group 1 adenylyl cyclase, type 8 adenylyl cyclase, class I AC, class II AC, VC1, type V AC, IIC2, type II AC, Rv1900c, GRESAG 4.1, GRESAG 4.3, class IV AC, class V AC, class VI AC, adenylyl cyclase 2, transmembrane adenylyl cyclase type 1, transmembrane adenylyl cyclase type 3, transmembrane adenylyl cyclase type 8, tmAC, adenylyl cyclase, type-V, adenylyl cyclase-V, adenylyl cyclase, type-VI, AC-V, AC-VI, ACI, ACII, adenylyl cyclase type V, adenylyl cyclase type VI, type V adenylate cyclase, adenylyl cyclase type 1, type VIII adenylyl cyclase, ACA, Rv2212, adenylyl cyclase 9, class IVadenylyl cyclase, ACB, ACG, Slr1991 adenylyl cyclase, CyaB1 adenylyl cyclase, adenylyl cyclase type 5, adenylate cyclase 6, AC 1, AC 2, AC 3, AC 4, AC 5, AC 7, AC 8, AC 9, adenylate cyclases I, adenylate cyclases IV, adenylate cyclases VI, particulate adenylyl cyclase, transmembrane adenylyl cyclase, class IIIb AC, type III adenylyl cyclase, ACIII, CyaB2, membrane adenylyl cyclases, mAC, soluble adenylate cyclase, sACI/II, Rv1647, Rv0891c, Rv1120c, adenylyl cyclase type 8, Rv1359, Rv0386, Rv1358, Rv2488c, Rv2435c, Rv1318c, Rv1319c, Rv1320c, ATP-diphosphate-lyase cyclizing, Ca2+-calmodulin stimulated adenylyl cyclase type 8, G protein-regulated adenylyl cyclase, type 5 adenylyl cyclase, SACY, class I adenylate cyclase, Cya, Cyr1p, type 1 AC, adenylyl cyclase VI, adenylyl cyclase toxin, adenylyl cyclase VII, type 6 adenylyl cyclase, type 3 adenylyl cyclase, class III adenylate cyclase, type 1 adenylyl cyclase, type 1 Ca2+/calmodulin-stimulated adenylyl cyclase, adenylyl cyclase-5, Ca2+-dependent adenylyl cyclase, adenylyl cyclase 1, adenylyl cyclase 8, calcium-stimulated adenylyl cyclase, Ca2+/calmodulin-stimulated adenylyl cyclase 1, adenylate cyclase 1, Ca(II)- and calmodulin-dependent adenylyl cyclase edema factor, AC toxin, adenylyl cyclases 1, calcium-sensitive adenylyl cyclase, adenylate cyclase 10, ADCY10, Ca-stimulated type 8 adenylyl cyclase, type 8 AC, adenylyl cyclases 8, adenylyl cyclase 5, AC Rv1625c, adenylate cyclase 5, pituitary adenylate cyclase, type I adenylate cyclase, type V adenylyl cyclase, adenylate cyclase [ATP pyrophosphate-lyase (cyclizing)], CyaB, adenylyl cyclase type 6, adenylyl cyclase 6, ATP-pyrophosphate lyase cyclizing, bacterial photoactivated adenylyl cyclase, bPAC, AC-IV, adenylyl cyclase-beta, ACbeta, Adcy5, adenylate cyclase type 5, adenylate cyclase type 10, BGP_1043, Oscil6304_3613
KEGG pathways: Purine metabolism
BRENDA pathways: purine metabolism

Protein:
- Bordetella pertussis, Bos taurus, Alternaria solani, Paramecium tetraurelia, Escherichia coli, Glutamicibacter nicotianae, Neurospora crassa, Amylomyces rouxii, squirrel, Rattus norvegicus, Phycomyces blakesleeanus, Mammalia, Homo sapiens, Plasmodium falciparum, Gallus gallus, Trypanosoma brucei, Sus scrofa, Cavia porcellus, Saccharomyces cerevisiae, Oryctolagus cuniculus, Meleagris gallopavo, Mus musculus, Mesocricetus auratus, Drosophila melanogaster, Spodoptera frugiperda, Alcaligenes faecalis, Arthrobacter citreus, Arthrobacter globiformis, Micrococcus flavus, Micrococcus luteus, Nocardia erythropolis, Pectobacterium carotovorum, Rhodococcus equi, Carassius auratus, Canis lupus familiaris, Euglena gracilis, Mycobacterium tuberculosis, Mytilus galloprovincialis, Bacillus anthracis, Synechocystis sp. PCC 6803, Arthrospira platensis, Ruditapes philippinarum, Pseudomonas aeruginosa, Yersinia pestis, Strongylocentrotus purpuratus, Dictyostelium discoideum, synthetic construct, Cricetulus griseus, Caenorhabditis elegans, Chlamydomonas reinhardtii, Chloroflexus aurantiacus, Myxococcus xanthus, Schizosaccharomyces pombe, Sinorhizobium meliloti, Ustilago maydis, Yersinia enterocolitica, Brevibacterium sp., Mycobacterium avium, Mycobacterium avium TN104, Mycobacterium leprae, Mycobacterium marinum, Mycobacterium tuberculosis variant bovis, Mycolicibacterium smegmatis, Streptomyces coelicolor, Bordetella pertussis Tohama I, Nostoc punctiforme, Macaca sp., Aplysia sp., Drosophila sp. (in: flies), Paramecium sp., Plasmodium sp., Tetrahymena sp., Aeromonas hydrophila, Caulobacter vibrioides, Escherichia sp., Haemophilus sp., Prevotella ruminicola, Pseudomonas sp., Rhizobium etli, Vibrio parahaemolyticus, Yersinia sp., Candida albicans, Bryum argenteum, Medicago sativa, Nicotiana tabacum, Plasmodium berghei, Plasmodium yoelii, Mycobacterium tuberculosis BCG 1721, Callithrix jacchus, Macaca fascicularis, Periplaneta americana, Tetrahymena pyriformis, Rhinella arenarum, Apis mellifera, Beggiatoa sp., Pseudomonas aeruginosa PAK, Calliphora vicina, Acropora digitifera, Pocillopora damicornis, Turneriella parva, Turneriella parva DSM 21527 [Masure 1989, Rogel 1988, Carricarte 1988, Ladant 1986, Kessin 1986, Shattuck 1985, Jayaswal 1985, Yeager 1985, Schultz 1983, Yang 1983, Rosenberg 1983, Reig 1982, Cantore 1982, De Vries 1982, Kornblihtt 1981, Janecek 1980, Cohen 1980, Dessauer 1996, Read 1991, Rodan 1980, Stengel 1979, Gidwitz 1980, Martin 1978, Neer 1978, Asbury 1978]
- further papers [Reddy 1978, Forsyth 1978, Deschodt-Lanckman 1977, Wedner 1977, Braun 1991, Varimo 1976, Herman 1976, Pfeuffer 1991, Venter 1974, Tao 1974, Drummond 1974, Neer 1974, Takai 1974, Hellevuo 1995, Watson 1994, Dessauer 1997, Wei 1996, Gentile 1990, Yoshimura 1992, Feinstein 1991, Tang 1991, Dieudonne 1992, Munier 1991, Iourgenko 1997, Kawabe 1996]
- further papers [Premont 1996, Sethi 1993, Plesneva 1998, Masure 1987, Masure 1988, Wolff 1980, Ide 1971, Reddy 1989, Moos Jr. 1996, Enomoto 1995, Kirkham 1993, Colvin 1991, Glaser 1988, Pozo 1996, Nair 1991, Khan 1990, Crasnier 1990, Wadman 1991, Wang 1991, Bieger 2000, Defer 2000, Hanoune 2001, Jasso-Chavez 2002, Gallay 2004, Shenoy 2003]
- further papers [Dumortier 2000, McVey 1999, Jaiswal 2001, Lawrence 2002, Litvin 2003, Hatley 2001, Rhee 2000, Asboth 2001, Tesmer 1999, Fabbri 2006, Gupta 2006, Gille 2005, Jaleel 2004, Masuda 2004, Guo 2004, Iwatsubo 2004, Chen-Goodspeed 2005, Steegborn 2005, Mou 2005, Valbonesi 2004, Yahr 1998, Smith 2006, Beltran 2007, Alvarez-Curto 2007, Sayner 2006]
- further papers [Kolachala 2006, Strait 2007, Baudouin-Legros 2008, Linder 2006, Xie 2006, Beazely 2006, Shenoy 2006, Nlend 2007, Perez Vidakovics 2006, Chapman 2007, Gao 2007, Willoughby 2006, Schmid 2007, Nawoschik 2007, Mattick 2007, Watts 2007, Mou 2006, Goettle 2007, Lastro 2006, Antoni 2006, Willoughby 2007, Sinha 2007, Cooper 2006, Spangler 2008, Koukoulitsa 2008]

References:
[Masure 1989] Masure, H.R.; Storm, D.R. Characterization of the bacterial cell associated calmodulin-sensitive adenylate cyclase from Bordetella pertussis (1989), Biochemistry, 28, 438-442.
[Rogel 1988] Rogel, A.; Farfel, Z.; Goldschmidt, S.; Shiloach, J.; Hanski, E. Bordetella pertussis adenylate cyclase. Identification of multiple forms of the enzyme by antibodies (1988), J. Biol. Chem., 263, 13310-13316.
[Carricarte 1988] Carricarte, V.C.; Bianchini, G.M.; Muschietti, J.P.; Tellez-Inon, M.T.; Perticari, A.; Torres, N.; Flawia, M.M. Adenylate cyclase activity in a higher plant, alfalfa (Medicago sativa) (1988), Biochem. J., 249, 807-811.
[Ladant 1986] Ladant, D.; Brezin, C.; Alonso, J.M.; Crenon, I.; Guiso, N. Bordetella pertussis adenylate cyclase. Purification, characterization, and radioimmunoassay (1986), J. Biol. Chem., 261, 16264-16269.
[Kessin 1986] Kessin, R.H.; Franke, J. Secreted adenylate cyclase of Bordetella pertussis: calmodulin requirements and partial purification of two forms (1986), J. Bacteriol., 166, 290-296.
[Shattuck 1985] Shattuck, R.L.; Oldenburg, D.J.; Storm, D.R. Purification and characterization of a calmodulin-sensitive adenylate cyclase from Bordetella pertussis (1985), Biochemistry, 24, 6356-6362.
[Jayaswal 1985] Jayaswal, R.K.; Bressan, R.A.; Handa, A.K. Adenylate cyclase form the phytopathogenic fungus Alternaria solani (1985), FEMS Microbiol. Lett., 27, 313-318.
[Yeager 1985] Yeager, R.E.; Heideman, W.; Rosenberg, G.B.; Storm, D.R. Purification of the calmodulin-sensitive adenylate cyclase from bovine cerebral cortex (1985), Biochemistry, 24, 3776-3783.
[Schultz 1983] Schultz, J.E.; Klumpp, S. Adenylate cyclase in cilia from Paramecium (1983), FEBS Lett., 154, 347-350.
[Yang 1983] Yang, J.K.; Epstein, W. Purification and characterization of adenylate cyclase from Escherichia coli K12 (1983), J. Biol. Chem., 258, 3750-3758.
[Rosenberg 1983] Rosenberg, G.B.; Pall, M.L. Characterization of an ATP-Mg2+-dependent guanine nucleotide-stimulated adenylate cyclase from Neurospora crassa (1983), Arch. Biochem. Biophys., 221, 243-253.
[Reig 1982] Reig, J.A.; Kornbliht, A.R.; Flawia, M.M.; Torres, H.N. Soluble adenylate cyclase activity in Neurospora crassa (1982), Biochem. J., 207, 43-49.
[Cantore 1982] Cantore, M.L.; Passeron, S. Kinetic properties, solubilization, and molecular characterization of Mucor rouxii adenylate cyclase (1982), Arch. Biochem. Biophys., 219, 1-11.
[De Vries 1982] De Vries, G.W.; Ferrendelli, J.A. Characterization and localization of adenylate and guanylate cyclases (1982), Methods Enzymol., 81, 517-522.
[Kornblihtt 1981] Kornblihtt, A.R.; Flawia, M.M.; Torres, H.N. Manganese ion dependent adenylate cyclase activity in rat testes: purification and properties (1981), Biochemistry, 20, 1262-1267.
[Janecek 1980] Janecek, J.; Naprstek, J.; Dobrova, Z.; Jiresova, M.; Spizek, J. Characterization of adenylate cyclase from Escherichia coli (1980), Folia Microbiol. (Praha), 25, 361-368.
[Cohen 1980] Cohen, R.J.; Ness, J.L.; Whiddon, S.M. Adenylate cyclase from Phycomyces sporangiophore (1980), Phytochemistry, 19, 1913-1918.
[Dessauer 1996] Dessauer, C.W.; Gilman, A.G. Purification and characterization of a soluble form of mammalian adenylyl cyclase (1996), J. Biol. Chem., 271, 16967-16974.
[Read 1991] Read, L.K.; Mikkelsen, R.B. Plasmodium falciparum-infected erythrocytes contain an adenylate cyclase with properties which differ from those of the host enzyme (1991), Mol. Biochem. Parasitol., 45, 109-120.
[Rodan 1980] Rodan, S.B.; Egan, J.J.; Golub, E.E.; Rodan, G.A. Comparison of bone and osteosarcoma adenylate cyclase. Partial purification of membranes and kinetic properties of enzyme (1980), Biochem. J., 185, 617-627.
[Stengel 1979] Stengel, D.; Hanoune, J. Solubilization and physical characterization of the adenylate cyclase from rat-liver plasma membranes (1979), Eur. J. Biochem., 102, 21-34.
[Gidwitz 1980] Gidwitz, S.; Toscano, W.A.; Toscano, D.G.; Weber, M.J.; Storm, D.R. A comparison between adenylate cyclase solubilized from normal and Rous sarcoma virus-transformed chicken embryo fibroblasts (1980), Biochim. Biophys. Acta, 627, 1-16.
[Martin 1978] Martin, B.R.; Voorheis, H.P.; Kenedy, E.L. Adenylate cyclase in bloodstream forms of Trypanosoma (Trypanozoon) brucei sp. (1978), Biochem. J., 175, 207-212.
[Neer 1978] Neer, E.J. Physical and functional properties of adenylate cyclase from mature rat testis (1978), J. Biol. Chem., 253, 5808-5812.
[Asbury 1978] Asbury, R.F.; Cook, G.H.; Wolff, J. Soluble adenylate cyclase from thyroid membranes (1978), J. Biol. Chem., 253, 5286-5292.
[Reddy 1978] Reddy, N.B.; Oliver, K.L.; Festoff, B.W.; Engel, W.K. Adenylate cyclase system of human skeletal muscle subcellular distribution and general problems (1978), Biochim. Biophys. Acta, 540, 371-388.
[Forsyth 1978] Forsyth, G.W.; Hamilton, D.L.; Goertz, K.E.; Oliphant, L.W. Some comparative properties and localization of porcine jejunal adenylate cyclase (1978), Can. J. Biochem., 56, 280-286.
[Deschodt-Lanckman 1977] Deschodt-Lanckman, M.; Robberecht, P.; Christophe, J. Characterization of VIP-sensitive adenylate cyclase in guinea pig brain (1977), FEBS Lett., 83, 76-80.
[Wedner 1977] Wedner, H.J.; Parker, C.W. Adenylate cyclase activity in lymphocyte subcellular fractions. Characterization of a nuclear adenylate cyclase (1977), Biochem. J., 162, 483-491.
[Braun 1991] Braun, T. Purification of soluble form of adenylyl cyclase from testes (1991), Methods Enzymol., 195, 130-136.
[Varimo 1976] Varimo, K.; Londesborough, J. Solubilization and other studies on adenylate cyclase of baker s yeast (1976), Biochem. J., 159, 363-370.
[Herman 1976] Herman, C.A.; Zahler, W.L.; Doak, G.A.; Campbell, B.J. Bull sperm adenylate cyclase: localization and partial characterization (1976), Arch. Biochem. Biophys., 177, 622-629.
[Pfeuffer 1991] Pfeuffer, E.; Mollner, S.; Pfeuffer, T. Purification of adenylyl cyclase from heart and brain (1991), Methods Enzymol., 195, 83-91.
[Venter 1974] Venter, C.; Kaplan, N.O. A partial purification of the beta-adrenergic receptor adenylate cyclase complex by affinity chromatography to glass bead-immobilized isoproterenol (1974), Methods Enzymol., 38C, 187-191.
[Tao 1974] Tao, M. Preparation and properties of adenylate cyclase from Escherichia coli (1974), Methods Enzymol., 38C, 155-160.
[Drummond 1974] Drummond, G.I.; Severson, D.L. Preparation and characterization of adenylate cyclase from heart and skeletal muscle (1974), Methods Enzymol., 38C, 143-149.
[Neer 1974] Neer, E.J. The size of adenylate cyclase (1974), J. Biol. Chem., 249, 6527-6531.
[Takai 1974] Takai, K.; Kurashina, Y.; Suzuki-Hori, C.; Okamoto, H.; Hayaishi, O. Adenylate cyclase from Brevibacterium liquefaciens. I. Purification, crystallization, and some properties (1974), J. Biol. Chem., 249, 1965-1972.
[Hellevuo 1995] Hellevuo, K.; Yoshimura, M.; Mons, N.; Hoffman, P.L.; Cooper, D.M.F.; Tabakoff, B. The characterization of a novel human adenylyl cyclase which is present in brain and other tissues (1995), J. Biol. Chem., 270, 11581-11589.
[Watson 1994] Watson, P.A.; Krupinski, J.; Kempinski, A.M.; Frankenfeld, C.D. Molecular cloning and characterization of the type VII isoform of mammalian adenylyl cyclase expressed widely in mouse tissues and in S49 mouse lymphoma cells (1994), J. Biol. Chem., 269, 28893-28898.
[Dessauer 1997] Dessauer, C.W.; Gilman, A.G. The catalytic mechanism of mammalian adenylyl cyclase. Equilibrium binding and kinetic analysis of P-site inhibition (1997), J. Biol. Chem., 272, 27787-27795.
[Wei 1996] Wei, J.; Wayman, G.; Storm, D.R. Phosphorylation and inhibition of type III adenylyl cyclase by calmodulin-dependent protein kinase II in vivo (1996), J. Biol. Chem., 271, 24231-24235.
[Gentile 1990] Gentile, F.; Knipling, L.G.; Sackett, D.L.; Wolff, J. Invasive adenylyl cyclase of Bordetella pertussis. Physical, catalytic, and toxic properties (1990), J. Biol. Chem., 265, 10686-10692.
[Yoshimura 1992] Yoshimura, M.; Cooper, D.M.F. Cloning and expression of a Ca(2+)-inhibitable adenylyl cyclase from NCB-20 cells (1992), Proc. Natl. Acad. Sci. USA, 89, 6716-6720.
[Feinstein 1991] Feinstein, P.G.; Schrader, K.A.; Bakalyar, H.A.; Tang, W-J.; Krupinski, J.; Gilman, A.G.; Reed, R.R. Molecular cloning and characterization of a Ca2+/calmodulin-insensitive adenylyl cyclase from rat brain (1991), Proc. Natl. Acad. Sci. USA, 88, 10173-10177.
[Tang 1991] Tang, W.J.; Krupinski, J.; Gilman, A.G. Expression and characterization of calmodulin-activated (type I) adenylylcyclase (1991), J. Biol. Chem., 266, 8595-8603.
[Dieudonne 1992] Dieudonne, M.N.; Pequery, R.; Giudicelli, Y. Characteristics of the alpha 2/beta-adrenoceptor-coupled adenylate cyclase system and their relationship with adrenergic responsiveness in hamster fat cells from different anatomical sites (1992), Eur. J. Biochem., 205, 867-873.
[Munier 1991] Munier, H.; Gilles, A.M.; Glaser, P.; Krin, E.; Danchin, A.; Sarfati, R.; Barzu, O. Isolation and characterization of catalytic and calmodulin-binding domains of Bordetella pertussis adenylate cyclase (1991), Eur. J. Biochem., 196, 469-474.
[Iourgenko 1997] Iourgenko, V.; Kliot, B.; Cann, M.J.; Levin, L.R. Cloning and characterization of a Drosophila adenylyl cyclase homologous to mammalian type IX (1997), FEBS Lett., 413, 104-108.
[Kawabe 1996] Kawabe, J.I.; Toya, Y.; Schencke, C.; Oka, N.; Ebina, T.; Ishikawa, Y. Soluble adenylyl cyclase from Spodoptera frugiperda (Sf9) cells. Purification and biochemical characterization (1996), J. Biol. Chem., 271, 20132-20137.
[Premont 1996] Premont, R.T.; Matsuoka, I.; Mattei, M.G.; Pouille, Y.; Defer, N.; Hanoune, J. Identification and characterization of a widely expressed form of adenylyl cyclase (1996), J. Biol. Chem., 271, 13900-13907.
[Sethi 1993] Sethi, R.; Dhalla, K.S.; Shah, K.R.; Dhalla, N.S. Characterization of adenylyl cyclase in heart sarcolemma in the absence or presence of alamethicin (1993), Mol. Cell. Biol., 119, 185-193.
[Plesneva 1998] Plesneva, S.A.; Nalivaeva, N.N.; Zhuravin, I.A. Adenylate cyclase system of the rat striatum: regulatory properties and the effects of gangliosides (1998), Neurosci. Behav. Physiol., 28, 392-396.
[Masure 1987] Masure, H.R.; Shattuck, R.L.; Storm, D.R. Mechanisms of bacterial pathogenicity that involve production of calmodulin-sensitive adenylate cyclases (1987), Microbiol. Rev., 51, 60-65.
[Masure 1988] Masure, H.R.; Oldenburg, D.J.; Donovan, M.G.; Shattuck, R.L.; Storm, D.R. The interaction of Ca2+ with the calmodulin-sensitive adenylate cyclase from Bordetella pertussis (1988), J. Biol. Chem., 263, 6933-6940.
[Wolff 1980] Wolff, J.; Cook, G.H.; Goldhammer, A.R.; Berkkowitz, S.A. Calmodulin activates prokaryotic adenylate cyclase (1980), Proc. Natl. Acad. Sci. USA, 77, 3841-3844.
[Ide 1971] Ide, M. Adenyl cyclase of bacteria (1971), Arch. Biochem. Biophys., 144, 262-268.
[Reddy 1989] Reddy, P.; Peterkofsky, A.; McKenney, K. Hyperexpression and purification of Escherichia coli adenylate cyclase using a vector designed for expression of lethal gene products (1989), Nucleic Acids Res., 17, 10473-10488.
[Moos Jr. 1996] Moos Jr., M.; Morris, D.I.; Robbins, J.; Appel, L.; Seamon, K.B. Purification of bovine brain adenylyl cyclase with a novel derivative of forskolin: evidence for a high specific activity form of the enzyme (1996), Prep. Biochem. Biotechnol., 26, 155-167.
[Enomoto 1995] Enomoto, L.; Takano, M.; Ariyoshi, S.; Asakawa, T. Mechanism and properties of inhibition of purified rat brain adenylate cyclase by G protein beta gamma-subunits (1995), Jpn. J. Pharmacol., 69, 239-250.
[Kirkham 1993] Kirkham, D.M.; Henley, J.M. Characterization of adenylyl cyclase in goldfish brain (1993), Biochem. Pharmacol., 46, 1559-1563.
[Colvin 1991] Colvin, R.A.; Oibo, J.A.; Allen, R.A. Calcium inhibition of cardiac adenylyl cyclase. Evidence for two distinct sites of inhibition (1991), Cell Calcium, 12, 19-27.
[Glaser 1988] Glaser, P.; Landant, D.; Sezer, O.; Pichot, F.; Ullmann, A.; Danchin, A. The calmodulin-sensitive adenylate cyclase of Bordetella pertussis: cloning and expression in Escherichia coli (1988), Mol. Microbiol., 2, 19-30.
[Pozo 1996] Pozo, D.; Segura, J.J.; Carrero, I.; Guijarro, L.G.; Prieto, J.C.; Calvo, J.R. Characterization of adenylyl cyclase stimulated by VIP in rat and mouse peritoneal macrophage membranes (1996), Biochim. Biophys. Acta, 1312, 249-254.
[Nair 1991] Nair, B.G.; Patel, T.B. Inhibition of hepatic adenylate cyclase by NADH (1991), Life Sci., 49, 915-923.
[Khan 1990] Khan, N.A.; Quemener, V.; Moulinoux, J.P. Inhibition of adenylate cyclase activity by polyamines in human erythrocyte plasma membranes (1990), Life Sci., 46, 43-47.
[Crasnier 1990] Crasnier, M.; Danchin, A. Characterization of Escherichia coli adenylate cyclase mutants with modified regulation (1990), J. Gen. Microbiol., 136, 1825-1831.
[Wadman 1991] Wadman, I.A.; Farndale, R.W.; Martin, B.R. Evidence for regulation of human platelet adenylate cyclase by phosphorylation. Inhibition by ATP and guanosine 5 -[beta-thio]diphosphate occur by distinct mechanisms (1991), Biochem. J., 276, 621-630.
[Wang 1991] Wang, P.; Storm, D.R. Purification and characterization of calmodulin-sensitive adenylyl cyclase from bovine brain (1991), Methods Enzymol., 195, 65-82.
[Bieger 2000] Bieger, B.; Essen, L.O. Crystallization and preliminary X-ray analysis of the catalytic domain of the adenylate cyclase GRESAG4.1 from Trypanosoma brucei (2000), Acta Crystallogr. Sect. D, 56, 359-362.
[Defer 2000] Defer, N.; Best-Belpomme, M.; Hanoune, J. Tissue specificity and physiological relevance of various isoforms of adenylyl cyclase (2000), Am. J. Physiol., 279, F400-F416.
[Hanoune 2001] Hanoune, J.; Defer, N. Regulation and role of adenylyl cyclase isoforms (2001), Annu. Rev. Pharmacol. Toxicol., 41, 145-174.
[Jasso-Chavez 2002] Jasso-Chavez, R.; Vega-Segura, A.; El-Hafidi, M.; Moreno-Sanchez, R.; Torres-Marquez, M.E. Kinetic and thermodynamic characterization of adenylyl cyclase from Euglena gracilis (2002), Arch. Biochem. Biophys., 404, 48-54.
[Gallay 2004] Gallay, J.; Vincent, M.; Li de la Sierra, I.M.; Munier-Lehmann, H.; Renouard, M.; Sakamoto, H.; Barzu, O.; Gilles, A.M. Insight into the activation mechanism of Bordetella pertussis adenylate cyclase by calmodulin using fluorescence spectroscopy (2004), Eur. J. Biochem., 271, 821-833.
[Shenoy 2003] Shenoy, A.R.; Srinivasan, N.; Subramaniam, M.; Visweswariah, S.S. Mutational analysis of the Mycobacterium tuberculosis Rv1625c adenylyl cyclase: residues that confer nucleotide specificity contribute to dimerization (2003), FEBS Lett., 545, 253-259.
[Dumortier 2000] Dumortier, F.; Vanhalewyn, M.; Debast, G.; Colombo, S.; Ma, P.; Winderickx, J.; Van Dijck, P.; Thevelein, J.M. A specific mutation in Saccharomyces cerevisiae adenylate cyclase, Cyr1K1876M, eliminates glucose- and acidification-induced cAMP signalling and delays glucose-induced loss of stress resistance (2000), Int. J. Food Microbiol., 55, 103-107.
[McVey 1999] McVey, M.; Hill, J.; Howlett, A.; Klein, C. Adenylyl cyclase, a coincidence detector for nitric oxide (1999), J. Biol. Chem., 274, 18887-18892.
[Jaiswal 2001] Jaiswal, B.S.; Conti, M. Identification and functional analysis of splice variants of the germ cell soluble adenylyl cyclase (2001), J. Biol. Chem., 276, 31698-31708.
[Lawrence 2002] Lawrence, A.J.; Coote, J.G.; Kazi, Y.F.; Lawrence, P.D.; MacDonald-Fyall, J.; Orr, B.M.; Parton, R.; Riehle, M.; Sinclair, J.; Young, J.; Price, N.C. A direct pyrophosphatase-coupled assay provides new insights into the activation of the secreted adenylate cyclase from Bordetella pertussis by calmodulin (2002), J. Biol. Chem., 277, 22289-22296.
[Litvin 2003] Litvin, T.N.; Kamenetsky, M.; Zarifyan, A.; Buck, J.; Levin, L.R. Kinetic Properties of "Soluble" Adenylyl Cyclase. Synergism between calcium and bicarbonate (2003), J. Biol. Chem., 278, 15922-15926.
[Hatley 2001] Hatley, M.E.; Gilman, A.G.; Sunahara, R.K. Expression, purification, and assay of cytosolic (catalytic) domains of membrane-bound mammalian adenylyl cyclases (2001), Methods Enzymol., 345, 127-140.
[Rhee 2000] Rhee, M.H.; Nevo, I.; Avidor-Reiss, T.; Levy, R.; Vogel, Z. Differential superactivation of adenylyl cyclase isozymes after chronic activation of the CB1 cannabinoid receptor (2000), Mol. Pharmacol., 57, 746-752.
[Asboth 2001] Asboth, G.; Price, S.A.; Bellinger, J.; Ledger, W.; Barlow, D.H.; Bernal, A.L. Characterization of adenylyl cyclases in cultured human granulosa cells (2001), Reproduction, 121, 217-228.
[Tesmer 1999] Tesmer, J.J.G.; Sunahara, R.K.; Johnson, R.A.; Gosselin, G.; Gilman, A.G.; Sprang, S.R. Two-metal-ion catalysis in adenylyl cyclase (1999), Science, 285, 756-760.
[Fabbri 2006] Fabbri, E.; Capuzzo, A. Adenylyl cyclase activity and its modulation in the gills of Mytilus galloprovincialis exposed to Cr6+ and Cu2+ (2006), Aquat. Toxicol., 76, 59-68.
[Gupta 2006] Gupta, M.; Alam, S.; Bhatnagar, R. Kinetic characterization and ligand binding studies of His351 mutants of Bacillus anthracis adenylate cyclase (2006), Arch. Biochem. Biophys., 446, 28-34.
[Gille 2005] Gille, A.; Guo, J.; Mou, T.C.; Doughty, M.B.; Lushington, G.H.; Seifert, R. Differential interactions of G-proteins and adenylyl cyclase with nucleoside 5'-triphosphates, nucleoside 5'-[g-thio]triphosphates and nucleoside 5'-[b,g-imido]triphosphates (2005), Biochem. Pharmacol., 71, 89-97.
[Jaleel 2004] Jaleel, M.; Shenoy, A.R.; Visweswariah, S.S. Tyrphostins Are Inhibitors of Guanylyl and Adenylyl Cyclases (2004), Biochemistry, 43, 8247-8255.
[Masuda 2004] Masuda, S.; Ono, T.a. Biochemical characterization of the major adenylyl cyclase, Cya1, in the cyanobacterium Synechocystis sp. PCC 6803 (2004), FEBS Lett., 577, 255-258.
[Guo 2004] Guo, Q.; Shen, Y.; Zhukovskaya, N.L.; Florian, J.; Tang, W.J. Structural and Kinetic Analyses of the Interaction of Anthrax Adenylyl Cyclase Toxin with Reaction Products cAMP and Pyrophosphate (2004), J. Biol. Chem., 279, 29427-29435.
[Iwatsubo 2004] Iwatsubo, K.; Minamisawa, S.; Tsunematsu, T.; Nakagome, M.; Toya, Y.; Tomlinson, J.E.; Umemura, S.; Scarborough, R.M.; Levy, D.E.; Ishikawa, Y. Direct inhibition of type 5 adenylyl cyclase prevents myocardial apoptosis without functional deterioration (2004), J. Biol. Chem., 279, 40938-40945.
[Chen-Goodspeed 2005] Chen-Goodspeed, M.; Lukan, A.N.; Dessauer, C.W. Modeling of Gas and Gai Regulation of Human Type V and VI Adenylyl Cyclase (2005), J. Biol. Chem., 280, 1808-1816.
[Steegborn 2005] Steegborn, C.; Litvin, T.N.; Hess, K.C.; Capper, A.B.; Taussig, R.; Buck, J.; Levin, L.R.; Wu, H. A novel mechanism for adenylyl cyclase inhibition from the crystal structure of its complex with catechol estrogen (2005), J. Biol. Chem., 280, 31754-31759.
[Mou 2005] Mou, T.C.; Gille, A.; Fancy, D.A.; Seifert, R.; Sprang, S.R. Structural basis for the inhibition of mammalian membrane adenylyl cyclase by 2 '(3')-O-(N-methylanthraniloyl)-guanosine 5 '-triphosphate (2005), J. Biol. Chem., 280, 7253-7261.
[Valbonesi 2004] Valbonesi, P.; Caselli, F.; Capuzzo, A.; Fabbri, E. Modulation of adenyl cyclase activity in the gills of Tapes philippinarum (2004), J. Exp. Zool. A, 301, 952-960.
[Yahr 1998] Yahr, T.L.; Vallis, A.J.; Hancock, M.K.; Barbieri, J.T.; Frank, D.W. ExoY, an adenylate cyclase secreted by the Pseudomonas aeruginosa type III system (1998), Proc. Natl. Acad. Sci. USA, 95, 13899-13904.
[Smith 2006] Smith, N.; Kim, S.K.; Reddy, P.T.; Gallagher, D.T. Crystallization of the class IV adenylyl cyclase from Yersinia pestis (2006), Acta Crystallogr. Sect. F, 62, 200-204.
[Beltran 2007] Beltran, C.; Vacquier, V.D.; Moy, G.; Chen, Y.; Buck, J.; Levin, L.R.; Darszon, A. Particulate and soluble adenylyl cyclases participate in the sperm acrosome reaction (2007), Biochem. Biophys. Res. Commun., 358, 1128-1135.
[Alvarez-Curto 2007] Alvarez-Curto, E.; Weening, K.E.; Schaap, P. Pharmacological profiling of the Dictyostelium adenylate cyclases ACA, ACB and ACG (2007), Biochem. J., 401, 309-316.
[Sayner 2006] Sayner, S.; Stevens, T. Soluble adenylate cyclase reveals the significance of compartmentalized cAMP on endothelial cell barrier function (2006), Biochem. Soc. Trans., 34, 492-494.
[Kolachala 2006] Kolachala, V.L.; Obertone, T.S.; Wang, L.; Merlin, D.; Sitaraman, S.V. Adenosine 2b receptor (A2bR) signals through adenylate cyclase (AC) 6 isoform in the intestinal epithelial cells (2006), Biochim. Biophys. Acta, 1760, 1102-1108.
[Strait 2007] Strait, K.A.; Stricklett, P.K.; Kohan, D.E. Altered collecting duct adenylyl cyclase content in collecting duct endothelin-1 knockout mice (2007), BMC Nephrol., 8, 8.
[Baudouin-Legros 2008] Baudouin-Legros, M.; Hamdaoui, N.; Borot, F.; Fritsch, J.; Ollero, M.; Planelles, G.; Edelman, A. Control of Basal CFTR Gene Expression by Bicarbonate-Sensitive Adenylyl Cyclase in Human Pulmonary Cells (2008), Cell. Physiol. Biochem., 21, 75-86.
[Linder 2006] Linder, J.U. Class III adenylyl cyclases: molecular mechanisms of catalysis and regulation (2006), Cell. Mol. Life Sci., 63, 1736-1751.
[Xie 2006] Xie, F.; Garcia, M.A.; Carlson, A.E.; Schuh, S.M.; Babcock, D.F.; Jaiswal, B.S.; Gossen, J.A.; Esposito, G.; van Duin, M.; Conti, M. Soluble adenylyl cyclase (sAC) is indispensable for sperm function and fertilization (2006), Dev. Biol., 296, 353-362.
[Beazely 2006] Beazely, M.A.; Watts, V.J. Regulatory properties of adenylate cyclases type 5 and 6: A progress report (2006), Eur. J. Pharmacol., 535, 1-12.
[Shenoy 2006] Shenoy, A.R.; Visweswariah, S.S. Mycobacterial adenylyl cyclases: biochemical diversity and structural plasticity (2006), FEBS Lett., 580, 3344-3352.
[Nlend 2007] Nlend, M.C.; Schmid, A.; Sutto, Z.; Ransford, G.A.; Conner, G.E.; Fregien, N.; Salathe, M. Calcium-mediated, purinergic stimulation and polarized localization of calcium-sensitive adenylyl cyclase isoforms in human airway epithelia (2007), FEBS Lett., 581, 3241-3246.
[Perez Vidakovics 2006] Perez Vidakovics, M.L.; Lamberti, Y.; van der Pol, W.L.; Yantorno, O.; Rodriguez, M.E. Adenylate cyclase influences filamentous haemagglutinin-mediated attachment of Bordetella pertussis to epithelial alveolar cells (2006), FEMS Immunol. Med. Microbiol., 48, 140-147.
[Chapman 2007] Chapman, K.E.; Duggan, P.S.; Billington, N.A.; Adams, D.G. Mutation at different sites in the Nostoc punctiforme cyaC gene, encoding the multiple domain enzyme adenylate cyclase, results in different levels of infection of the host plant Blasia pusilla (2007), J. Bacteriol., 190, 1843-1847.
[Gao 2007] Gao, X.; Sadana, R.; Dessauer, C.W.; Patel, T.B. Conditional stimulation of type V and VI adenylyl cyclases by G protein betagamma subunits (2007), J. Biol. Chem., 282, 294-302.
[Willoughby 2006] Willoughby, D.; Cooper, D.M. Ca2+ stimulation of adenylyl cyclase generates dynamic oscillations in cyclic AMP (2006), J. Cell Sci., 119, 828-836.
[Schmid 2007] Schmid, A.; Sutto, Z.; Nlend, M.C.; Horvath, G.; Schmid, N.; Buck, J.; Levin, L.R.; Conner, G.E.; Fregien, N.; Salathe, M. Soluble adenylyl cyclase is localized to cilia and contributes to ciliary beat frequency regulation via production of cAMP (2007), J. Gen. Physiol., 130, 99-109.
[Nawoschik 2007] Nawoschik, S.P.; Olsen, M.; Smith, D.L.; Khawaja, X. Stable expression of adenylyl cyclase 2 leads to the functional rescue of human 5-HT6 receptor in a CHODUKX cell line (2007), J. Pharmacol. Toxicol. Methods, 55, 323-331.
[Mattick 2007] Mattick, P.; Parrington, J.; Odia, E.; Simpson, A.; Collins, T.; Terrar, D. Ca2+-stimulated adenylyl cyclase isoform AC1 is preferentially expressed in guinea-pig sino-atrial node cells and modulates the I(f) pacemaker current (2007), J. Physiol., 582, 1195-1203.
[Watts 2007] Watts, V.J. Adenylyl cyclase isoforms as novel therapeutic targets: an exciting example of excitotoxicity neuroprotection (2007), Mol. Interv., 7, 70-73.
[Mou 2006] Mou, T.C.; Gille, A.; Suryanarayana, S.; Richter, M.; Seifert, R.; Sprang, S.R. Broad specificity of mammalian adenylyl cyclase for interaction with 2,3-substituted purine- and pyrimidine nucleotide inhibitors (2006), Mol. Pharmacol., 70, 878-886.
[Goettle 2007] Goettle, M.; Dove, S.; Steindel, P.; Shen, Y.; Tang, W.J.; Geduhn, J.; Koenig, B.; Seifert, R. Molecular analysis of the interaction of Bordetella pertussis adenylyl cyclase with fluorescent nucleotides (2007), Mol. Pharmacol., 72, 526-535.
[Lastro 2006] Lastro, M.; Collins, S.; Currie, W.B. Adenylyl cyclases in oocyte maturation: a characterization of AC isoforms in bovine cumulus cells (2006), Mol. Reprod. Dev., 73, 1202-1210.
[Antoni 2006] Antoni, F.A.; Wiegand, U.K.; Black, J.; Simpson, J. Cellular localisation of adenylyl cyclase: a post-genome perspective (2006), Neurochem. Res., 31, 287-295.
[Willoughby 2007] Willoughby, D.; Cooper, D.M. Organization and Ca2+ regulation of adenylyl cyclases in cAMP microdomains (2007), Physiol. Rev., 87, 965-1010.
[Sinha 2007] Sinha, S.C.; Sprang, S.R. Structure, mechanism, regulation and evolution of class III nucleotidyl cyclases (2007), Rev. Physiol. Biochem. Pharmacol., 157, 105-140.
[Cooper 2006] Cooper, D.M.; Crossthwaite, A.J. Higher-order organization and regulation of adenylyl cyclases (2006), Trends Pharmacol. Sci., 27, 426-431.
[Spangler 2008] Spangler, C.M.; Spangler, C.; Goettle, M.; Shen, Y.; Tang, W.J.; Seifert, R.; Schaeferling, M. A fluorimetric assay for real-time monitoring of adenylyl cyclase activity based on terbium norfloxacin (2008), Anal. Biochem., 381, 86-93.
[Koukoulitsa 2008] Koukoulitsa, C.; Zervou, M.; Demetzos, C.; Mavromoustakos, T. Comparative docking studies of labdane-type diterpenes with forskolin at the active site of adenylyl cyclase (2008), Bioorg. Med. Chem., 16, 8237-8243.